Caption: Demonstrating the Ras-Raf-mitogen-activated protein kinase (MAPK)/extracellular signal related kinase (ERK) pathway. BRAF: serine/threonine specific protein kinase encoded by the BRAF gene; ERK: extracellular receptor kinase; MEK: mitogen activated protein kinase; RAS: from the ras family of proteins, originally named after rat sarcoma, which is how the proteins were originally discovered; RTK: receptor tyrosine kinase.
Paper: Targeted Cancer Therapy and Its Ophthalmic Side Effects: A Review. Shruthi Harish Bindiganavile, et al. J Immunother Precis Oncol. 2021 Feb;4(1):6-15. PMC9161666, F2
Pathway figure: Targeted Cancer Therapy and Its Ophthalmic Side Effects: A Review
